Relations of Homo sapiens MUCL1 in Comparative Toxicogenomics Database, through Pathway Commons
Pathway Commons computed the links between genes from records about chemicals. Many just mean that two genes share a chemical or a treatment in the cited papers.

MUCL1 is affected by 17beta-estradiol [PMID 21185374]; Arsenic [PMID 32525701]; CGP 52608 [PMID 28238834]; Lactic Acid [PMID 30851411]; O-methyleugenol [PMID 32234424]; Resveratrol [PMID 23557933]; benzo[a]pyrene [PMID 27901495, 32234424]; cyclosporin A [PMID 20106945]; rotenone [PMID 29955902].
MUCL1 is in a complex with RORA.